Organism: Burkholderia sp. 383
Source: RegPrecise 3
Regulator type: Transcription factor
Size: 1 genes in 1 operons
Method: comparative genomics reconstruction; positions are relative to the first gene's start codon

Regulated operons:
- pdxO2. Site: TCTGGTCT-(16)-ACCGGCTC-(8)-AAACCAGT at -120 (score 11.7). Genes: pdxO2 (Bcep18194_B0396): Pyridoxamine 5'-phosphate oxidase-related, FMN-binding.

Regulon: PdxW2 regulon
Biological process: Pyridoxine/pyridoxal homeostasis
Effector: Pyridoxal-5-phosphate
Regulator family: GntR/MocR
Regulator locus tag: Bcep18194_B0395
Regulog: PdxW2 - Burkholderia
